# Glycerol-3-phosphate dehydrogenase [NAD+], cytoplasmic (gene GPD1, UniProt Q5EA88, BMDBP00931) (part 20 of 47)

Organism: Bos taurus

## Pathways
De Novo Triacylglycerol Biosynthesis TG(14:1(9Z)/18:1(11Z)/20:3(8Z,11Z,14Z)) (SMP0073227); De Novo Triacylglycerol Biosynthesis TG(14:1(9Z)/18:1(11Z)/20:4(5Z,8Z,11Z,14Z)) (SMP0073228); De Novo Triacylglycerol Biosynthesis TG(14:1(9Z)/18:1(11Z)/20:4(8Z,11Z,14Z,17Z)) (SMP0073229); De Novo Triacylglycerol Biosynthesis TG(14:1(9Z)/18:1(11Z)/20:5(5Z,8Z,11Z,14Z,17Z)) (SMP0073230); De Novo Triacylglycerol Biosynthesis TG(14:1(9Z)/18:1(11Z)/22:0) (SMP0073231); De Novo Triacylglycerol Biosynthesis TG(14:1(9Z)/18:1(11Z)/22:1(13Z)) (SMP0073232); De Novo Triacylglycerol Biosynthesis TG(14:1(9Z)/18:1(11Z)/22:2(13Z,16Z)) (SMP0073233); De Novo Triacylglycerol Biosynthesis TG(14:1(9Z)/18:1(11Z)/22:4(7Z,10Z,13Z,16Z)) (SMP0073234); De Novo Triacylglycerol Biosynthesis TG(14:1(9Z)/18:1(11Z)/22:5(4Z,7Z,10Z,13Z,16Z)) (SMP0073235); De Novo Triacylglycerol Biosynthesis TG(14:1(9Z)/18:1(11Z)/22:5(7Z,10Z,13Z,16Z,19Z)) (SMP0073236); De Novo Triacylglycerol Biosynthesis TG(14:1(9Z)/18:1(11Z)/22:6(4Z,7Z,10Z,13Z,16Z,19Z)) (SMP0073237); De Novo Triacylglycerol Biosynthesis TG(14:1(9Z)/18:1(11Z)/24:0) (SMP0073238); De Novo Triacylglycerol Biosynthesis TG(14:1(9Z)/18:1(11Z)/24:1(15Z)) (SMP0073239); De Novo Triacylglycerol Biosynthesis TG(14:1(9Z)/18:1(9Z)/18:1(9Z)) (SMP0073240); De Novo Triacylglycerol Biosynthesis TG(14:1(9Z)/18:1(9Z)/18:2(9Z,12Z)) (SMP0073241); De Novo Triacylglycerol Biosynthesis TG(14:1(9Z)/18:1(9Z)/18:3(6Z,9Z,12Z)) (SMP0073242); De Novo Triacylglycerol Biosynthesis TG(14:1(9Z)/18:1(9Z)/18:3(9Z,12Z,15Z)) (SMP0073243); De Novo Triacylglycerol Biosynthesis TG(14:1(9Z)/18:1(9Z)/18:4(6Z,9Z,12Z,15Z)) (SMP0073244); De Novo Triacylglycerol Biosynthesis TG(14:1(9Z)/18:1(9Z)/20:0) (SMP0073245); De Novo Triacylglycerol Biosynthesis TG(14:1(9Z)/18:1(9Z)/20:1(11Z)) (SMP0073246); De Novo Triacylglycerol Biosynthesis TG(14:1(9Z)/18:1(9Z)/20:2(11Z,14Z)) (SMP0073247); De Novo Triacylglycerol Biosynthesis TG(14:1(9Z)/18:1(9Z)/20:3(5Z,8Z,11Z)) (SMP0073248); De Novo Triacylglycerol Biosynthesis TG(14:1(9Z)/18:1(9Z)/20:3(8Z,11Z,14Z)) (SMP0073249); De Novo Triacylglycerol Biosynthesis TG(14:1(9Z)/18:1(9Z)/20:4(5Z,8Z,11Z,14Z)) (SMP0073250); De Novo Triacylglycerol Biosynthesis TG(14:1(9Z)/18:1(9Z)/20:4(8Z,11Z,14Z,17Z)) (SMP0073251); De Novo Triacylglycerol Biosynthesis TG(14:1(9Z)/18:1(9Z)/20:5(5Z,8Z,11Z,14Z,17Z)) (SMP0073252); De Novo Triacylglycerol Biosynthesis TG(14:1(9Z)/18:1(9Z)/22:0) (SMP0073253); De Novo Triacylglycerol Biosynthesis TG(14:1(9Z)/18:1(9Z)/22:1(13Z)) (SMP0073254); De Novo Triacylglycerol Biosynthesis TG(14:1(9Z)/18:1(9Z)/22:2(13Z,16Z)) (SMP0073255); De Novo Triacylglycerol Biosynthesis TG(14:1(9Z)/18:1(9Z)/22:4(7Z,10Z,13Z,16Z)) (SMP0073256); De Novo Triacylglycerol Biosynthesis TG(14:1(9Z)/18:1(9Z)/22:5(4Z,7Z,10Z,13Z,16Z)) (SMP0073257); De Novo Triacylglycerol Biosynthesis TG(14:1(9Z)/18:1(9Z)/22:5(7Z,10Z,13Z,16Z,19Z)) (SMP0073258); De Novo Triacylglycerol Biosynthesis TG(14:1(9Z)/18:1(9Z)/22:6(4Z,7Z,10Z,13Z,16Z,19Z)) (SMP0073259); De Novo Triacylglycerol Biosynthesis TG(14:1(9Z)/18:1(9Z)/24:0) (SMP0073260); De Novo Triacylglycerol Biosynthesis TG(14:1(9Z)/18:1(9Z)/24:1(15Z)) (SMP0073261); De Novo Triacylglycerol Biosynthesis TG(14:1(9Z)/18:2(9Z,12Z)/18:2(9Z,12Z)) (SMP0073262); De Novo Triacylglycerol Biosynthesis TG(14:1(9Z)/18:2(9Z,12Z)/18:3(6Z,9Z,12Z)) (SMP0073263); De Novo Triacylglycerol Biosynthesis TG(14:1(9Z)/18:2(9Z,12Z)/18:3(9Z,12Z,15Z)) (SMP0073264); De Novo Triacylglycerol Biosynthesis TG(14:1(9Z)/18:2(9Z,12Z)/18:4(6Z,9Z,12Z,15Z)) (SMP0073265); De Novo Triacylglycerol Biosynthesis TG(14:1(9Z)/18:2(9Z,12Z)/20:0) (SMP0073266); De Novo Triacylglycerol Biosynthesis TG(14:1(9Z)/18:2(9Z,12Z)/20:1(11Z)) (SMP0073267); De Novo Triacylglycerol Biosynthesis TG(14:1(9Z)/18:2(9Z,12Z)/20:2(11Z,14Z)) (SMP0073268); De Novo Triacylglycerol Biosynthesis TG(14:1(9Z)/18:2(9Z,12Z)/20:3(5Z,8Z,11Z)) (SMP0073269); De Novo Triacylglycerol Biosynthesis TG(14:1(9Z)/18:2(9Z,12Z)/20:3(8Z,11Z,14Z)) (SMP0073270); De Novo Triacylglycerol Biosynthesis TG(14:1(9Z)/18:2(9Z,12Z)/20:4(5Z,8Z,11Z,14Z)) (SMP0073271); De Novo Triacylglycerol Biosynthesis TG(14:1(9Z)/18:2(9Z,12Z)/20:4(8Z,11Z,14Z,17Z)) (SMP0073272); De Novo Triacylglycerol Biosynthesis TG(14:1(9Z)/18:2(9Z,12Z)/20:5(5Z,8Z,11Z,14Z,17Z)) (SMP0073273); De Novo Triacylglycerol Biosynthesis TG(14:1(9Z)/18:2(9Z,12Z)/22:0) (SMP0073274); De Novo Triacylglycerol Biosynthesis TG(14:1(9Z)/18:2(9Z,12Z)/22:1(13Z)) (SMP0073275); De Novo Triacylglycerol Biosynthesis TG(14:1(9Z)/18:2(9Z,12Z)/22:2(13Z,16Z)) (SMP0073276); De Novo Triacylglycerol Biosynthesis TG(14:1(9Z)/18:2(9Z,12Z)/22:4(7Z,10Z,13Z,16Z)) (SMP0073277); De Novo Triacylglycerol Biosynthesis TG(14:1(9Z)/18:2(9Z,12Z)/22:5(4Z,7Z,10Z,13Z,16Z)) (SMP0073278); De Novo Triacylglycerol Biosynthesis TG(14:1(9Z)/18:2(9Z,12Z)/22:5(7Z,10Z,13Z,16Z,19Z)) (SMP0073279); De Novo Triacylglycerol Biosynthesis TG(14:1(9Z)/18:2(9Z,12Z)/22:6(4Z,7Z,10Z,13Z,16Z,19Z)) (SMP0073280); De Novo Triacylglycerol Biosynthesis TG(14:1(9Z)/18:2(9Z,12Z)/24:0) (SMP0073281); De Novo Triacylglycerol Biosynthesis TG(14:1(9Z)/18:2(9Z,12Z)/24:1(15Z)) (SMP0073282); De Novo Triacylglycerol Biosynthesis TG(14:1(9Z)/18:3(6Z,9Z,12Z)/18:3(6Z,9Z,12Z)) (SMP0073283); De Novo Triacylglycerol Biosynthesis TG(14:1(9Z)/18:3(6Z,9Z,12Z)/18:3(9Z,12Z,15Z)) (SMP0073284); De Novo Triacylglycerol Biosynthesis TG(14:1(9Z)/18:3(6Z,9Z,12Z)/18:4(6Z,9Z,12Z,15Z)) (SMP0073285); De Novo Triacylglycerol Biosynthesis TG(14:1(9Z)/18:3(6Z,9Z,12Z)/20:0) (SMP0073286); De Novo Triacylglycerol Biosynthesis TG(14:1(9Z)/18:3(6Z,9Z,12Z)/20:1(11Z)) (SMP0073287); De Novo Triacylglycerol Biosynthesis TG(14:1(9Z)/18:3(6Z,9Z,12Z)/20:2(11Z,14Z)) (SMP0073288); De Novo Triacylglycerol Biosynthesis TG(14:1(9Z)/18:3(6Z,9Z,12Z)/20:3(5Z,8Z,11Z)) (SMP0073289); De Novo Triacylglycerol Biosynthesis TG(14:1(9Z)/18:3(6Z,9Z,12Z)/20:3(8Z,11Z,14Z)) (SMP0073290); De Novo Triacylglycerol Biosynthesis TG(14:1(9Z)/18:3(6Z,9Z,12Z)/20:4(5Z,8Z,11Z,14Z)) (SMP0073291); De Novo Triacylglycerol Biosynthesis TG(14:1(9Z)/18:3(6Z,9Z,12Z)/20:4(8Z,11Z,14Z,17Z)) (SMP0073292); De Novo Triacylglycerol Biosynthesis TG(14:1(9Z)/18:3(6Z,9Z,12Z)/20:5(5Z,8Z,11Z,14Z,17Z)) (SMP0073293); De Novo Triacylglycerol Biosynthesis TG(14:1(9Z)/18:3(6Z,9Z,12Z)/22:0) (SMP0073294); De Novo Triacylglycerol Biosynthesis TG(14:1(9Z)/18:3(6Z,9Z,12Z)/22:1(13Z)) (SMP0073295); De Novo Triacylglycerol Biosynthesis TG(14:1(9Z)/18:3(6Z,9Z,12Z)/22:2(13Z,16Z)) (SMP0073296); De Novo Triacylglycerol Biosynthesis TG(14:1(9Z)/18:3(6Z,9Z,12Z)/22:4(7Z,10Z,13Z,16Z)) (SMP0073297); De Novo Triacylglycerol Biosynthesis TG(14:1(9Z)/18:3(6Z,9Z,12Z)/22:5(4Z,7Z,10Z,13Z,16Z)) (SMP0073298); De Novo Triacylglycerol Biosynthesis TG(14:1(9Z)/18:3(6Z,9Z,12Z)/22:5(7Z,10Z,13Z,16Z,19Z)) (SMP0073299); De Novo Triacylglycerol Biosynthesis TG(14:1(9Z)/18:3(6Z,9Z,12Z)/22:6(4Z,7Z,10Z,13Z,16Z,19Z)) (SMP0073300); De Novo Triacylglycerol Biosynthesis TG(14:1(9Z)/18:3(6Z,9Z,12Z)/24:0) (SMP0073301); De Novo Triacylglycerol Biosynthesis TG(14:1(9Z)/18:3(6Z,9Z,12Z)/24:1(15Z)) (SMP0073302); De Novo Triacylglycerol Biosynthesis TG(14:1(9Z)/18:3(9Z,12Z,15Z)/18:3(9Z,12Z,15Z)) (SMP0073303); De Novo Triacylglycerol Biosynthesis TG(14:1(9Z)/18:3(9Z,12Z,15Z)/18:4(6Z,9Z,12Z,15Z)) (SMP0073304); De Novo Triacylglycerol Biosynthesis TG(14:1(9Z)/18:3(9Z,12Z,15Z)/20:0) (SMP0073305); De Novo Triacylglycerol Biosynthesis TG(14:1(9Z)/18:3(9Z,12Z,15Z)/20:1(11Z)) (SMP0073306); De Novo Triacylglycerol Biosynthesis TG(14:1(9Z)/18:3(9Z,12Z,15Z)/20:2(11Z,14Z)) (SMP0073307); De Novo Triacylglycerol Biosynthesis TG(14:1(9Z)/18:3(9Z,12Z,15Z)/20:3(5Z,8Z,11Z)) (SMP0073308); De Novo Triacylglycerol Biosynthesis TG(14:1(9Z)/18:3(9Z,12Z,15Z)/20:3(8Z,11Z,14Z)) (SMP0073309); De Novo Triacylglycerol Biosynthesis TG(14:1(9Z)/18:3(9Z,12Z,15Z)/20:4(5Z,8Z,11Z,14Z)) (SMP0073310); De Novo Triacylglycerol Biosynthesis TG(14:1(9Z)/18:3(9Z,12Z,15Z)/20:4(8Z,11Z,14Z,17Z)) (SMP0073311); De Novo Triacylglycerol Biosynthesis TG(14:1(9Z)/18:3(9Z,12Z,15Z)/20:5(5Z,8Z,11Z,14Z,17Z)) (SMP0073312); De Novo Triacylglycerol Biosynthesis TG(14:1(9Z)/18:3(9Z,12Z,15Z)/22:0) (SMP0073313); De Novo Triacylglycerol Biosynthesis TG(14:1(9Z)/18:3(9Z,12Z,15Z)/22:1(13Z)) (SMP0073314); De Novo Triacylglycerol Biosynthesis TG(14:1(9Z)/18:3(9Z,12Z,15Z)/22:2(13Z,16Z)) (SMP0073315); De Novo Triacylglycerol Biosynthesis TG(14:1(9Z)/18:3(9Z,12Z,15Z)/22:4(7Z,10Z,13Z,16Z)) (SMP0073316); De Novo Triacylglycerol Biosynthesis TG(14:1(9Z)/18:3(9Z,12Z,15Z)/22:5(4Z,7Z,10Z,13Z,16Z)) (SMP0073317); De Novo Triacylglycerol Biosynthesis TG(14:1(9Z)/18:3(9Z,12Z,15Z)/22:5(7Z,10Z,13Z,16Z,19Z)) (SMP0073318); De Novo Triacylglycerol Biosynthesis TG(14:1(9Z)/18:3(9Z,12Z,15Z)/22:6(4Z,7Z,10Z,13Z,16Z,19Z)) (SMP0073319); De Novo Triacylglycerol Biosynthesis TG(14:1(9Z)/18:3(9Z,12Z,15Z)/24:0) (SMP0073320); De Novo Triacylglycerol Biosynthesis TG(14:1(9Z)/18:3(9Z,12Z,15Z)/24:1(15Z)) (SMP0073321); De Novo Triacylglycerol Biosynthesis TG(14:1(9Z)/18:4(6Z,9Z,12Z,15Z)/18:4(6Z,9Z,12Z,15Z)) (SMP0073322); De Novo Triacylglycerol Biosynthesis TG(14:1(9Z)/18:4(6Z,9Z,12Z,15Z)/20:0) (SMP0073323); De Novo Triacylglycerol Biosynthesis TG(14:1(9Z)/18:4(6Z,9Z,12Z,15Z)/20:1(11Z)) (SMP0073324); De Novo Triacylglycerol Biosynthesis TG(14:1(9Z)/18:4(6Z,9Z,12Z,15Z)/20:2(11Z,14Z)) (SMP0073325); De Novo Triacylglycerol Biosynthesis TG(14:1(9Z)/18:4(6Z,9Z,12Z,15Z)/20:3(5Z,8Z,11Z)) (SMP0073326); De Novo Triacylglycerol Biosynthesis TG(14:1(9Z)/18:4(6Z,9Z,12Z,15Z)/20:3(8Z,11Z,14Z)) (SMP0073327); De Novo Triacylglycerol Biosynthesis TG(14:1(9Z)/18:4(6Z,9Z,12Z,15Z)/20:4(5Z,8Z,11Z,14Z)) (SMP0073328); De Novo Triacylglycerol Biosynthesis TG(14:1(9Z)/18:4(6Z,9Z,12Z,15Z)/20:4(8Z,11Z,14Z,17Z)) (SMP0073329); De Novo Triacylglycerol Biosynthesis TG(14:1(9Z)/18:4(6Z,9Z,12Z,15Z)/20:5(5Z,8Z,11Z,14Z,17Z)) (SMP0073330); De Novo Triacylglycerol Biosynthesis TG(14:1(9Z)/18:4(6Z,9Z,12Z,15Z)/22:0) (SMP0073331); De Novo Triacylglycerol Biosynthesis TG(14:1(9Z)/18:4(6Z,9Z,12Z,15Z)/22:1(13Z)) (SMP0073332); De Novo Triacylglycerol Biosynthesis TG(14:1(9Z)/18:4(6Z,9Z,12Z,15Z)/22:2(13Z,16Z)) (SMP0073333); De Novo Triacylglycerol Biosynthesis TG(14:1(9Z)/18:4(6Z,9Z,12Z,15Z)/22:4(7Z,10Z,13Z,16Z)) (SMP0073334); De Novo Triacylglycerol Biosynthesis TG(14:1(9Z)/18:4(6Z,9Z,12Z,15Z)/22:5(4Z,7Z,10Z,13Z,16Z)) (SMP0073335); De Novo Triacylglycerol Biosynthesis TG(14:1(9Z)/18:4(6Z,9Z,12Z,15Z)/22:5(7Z,10Z,13Z,16Z,19Z)) (SMP0073336); De Novo Triacylglycerol Biosynthesis TG(14:1(9Z)/18:4(6Z,9Z,12Z,15Z)/22:6(4Z,7Z,10Z,13Z,16Z,19Z)) (SMP0073337); De Novo Triacylglycerol Biosynthesis TG(14:1(9Z)/18:4(6Z,9Z,12Z,15Z)/24:0) (SMP0073338); De Novo Triacylglycerol Biosynthesis TG(14:1(9Z)/18:4(6Z,9Z,12Z,15Z)/24:1(15Z)) (SMP0073339); De Novo Triacylglycerol Biosynthesis TG(14:1(9Z)/20:0/20:0) (SMP0073340); De Novo Triacylglycerol Biosynthesis TG(14:1(9Z)/20:0/20:1(11Z)) (SMP0073341); De Novo Triacylglycerol Biosynthesis TG(14:1(9Z)/20:0/20:2(11Z,14Z)) (SMP0073342); De Novo Triacylglycerol Biosynthesis TG(14:1(9Z)/20:0/20:3(5Z,8Z,11Z)) (SMP0073343); De Novo Triacylglycerol Biosynthesis TG(14:1(9Z)/20:0/20:3(8Z,11Z,14Z)) (SMP0073344); De Novo Triacylglycerol Biosynthesis TG(14:1(9Z)/20:0/20:4(5Z,8Z,11Z,14Z)) (SMP0073345); De Novo Triacylglycerol Biosynthesis TG(14:1(9Z)/20:0/20:4(8Z,11Z,14Z,17Z)) (SMP0073346); De Novo Triacylglycerol Biosynthesis TG(14:1(9Z)/20:0/20:5(5Z,8Z,11Z,14Z,17Z)) (SMP0073347); De Novo Triacylglycerol Biosynthesis TG(14:1(9Z)/20:0/22:0) (SMP0073348); De Novo Triacylglycerol Biosynthesis TG(14:1(9Z)/20:0/22:1(13Z)) (SMP0073349); De Novo Triacylglycerol Biosynthesis TG(14:1(9Z)/20:0/22:2(13Z,16Z)) (SMP0073350); De Novo Triacylglycerol Biosynthesis TG(14:1(9Z)/20:0/22:4(7Z,10Z,13Z,16Z)) (SMP0073351); De Novo Triacylglycerol Biosynthesis TG(14:1(9Z)/20:0/22:5(4Z,7Z,10Z,13Z,16Z)) (SMP0073352); De Novo Triacylglycerol Biosynthesis TG(14:1(9Z)/20:0/22:5(7Z,10Z,13Z,16Z,19Z)) (SMP0073353); De Novo Triacylglycerol Biosynthesis TG(14:1(9Z)/20:0/22:6(4Z,7Z,10Z,13Z,16Z,19Z)) (SMP0073354); De Novo Triacylglycerol Biosynthesis TG(14:1(9Z)/20:0/24:0) (SMP0073355); De Novo Triacylglycerol Biosynthesis TG(14:1(9Z)/20:0/24:1(15Z)) (SMP0073356); De Novo Triacylglycerol Biosynthesis TG(14:1(9Z)/20:1(11Z)/20:1(11Z)) (SMP0073357); De Novo Triacylglycerol Biosynthesis TG(14:1(9Z)/20:1(11Z)/20:2(11Z,14Z)) (SMP0073358); De Novo Triacylglycerol Biosynthesis TG(14:1(9Z)/20:1(11Z)/20:3(5Z,8Z,11Z)) (SMP0073359); De Novo Triacylglycerol Biosynthesis TG(14:1(9Z)/20:1(11Z)/20:3(8Z,11Z,14Z)) (SMP0073360); De Novo Triacylglycerol Biosynthesis TG(14:1(9Z)/20:1(11Z)/20:4(5Z,8Z,11Z,14Z)) (SMP0073361); De Novo Triacylglycerol Biosynthesis TG(14:1(9Z)/20:1(11Z)/20:4(8Z,11Z,14Z,17Z)) (SMP0073362); De Novo Triacylglycerol Biosynthesis TG(14:1(9Z)/20:1(11Z)/20:5(5Z,8Z,11Z,14Z,17Z)) (SMP0073363); De Novo Triacylglycerol Biosynthesis TG(14:1(9Z)/20:1(11Z)/22:0) (SMP0073364); De Novo Triacylglycerol Biosynthesis TG(14:1(9Z)/20:1(11Z)/22:1(13Z)) (SMP0073365); De Novo Triacylglycerol Biosynthesis TG(14:1(9Z)/20:1(11Z)/22:2(13Z,16Z)) (SMP0073366); De Novo Triacylglycerol Biosynthesis TG(14:1(9Z)/20:1(11Z)/22:4(7Z,10Z,13Z,16Z)) (SMP0073367); De Novo Triacylglycerol Biosynthesis TG(14:1(9Z)/20:1(11Z)/22:5(4Z,7Z,10Z,13Z,16Z)) (SMP0073368); De Novo Triacylglycerol Biosynthesis TG(14:1(9Z)/20:1(11Z)/22:5(7Z,10Z,13Z,16Z,19Z)) (SMP0073369); De Novo Triacylglycerol Biosynthesis TG(14:1(9Z)/20:1(11Z)/22:6(4Z,7Z,10Z,13Z,16Z,19Z)) (SMP0073370); De Novo Triacylglycerol Biosynthesis TG(14:1(9Z)/20:1(11Z)/24:0) (SMP0073371); De Novo Triacylglycerol Biosynthesis TG(14:1(9Z)/20:1(11Z)/24:1(15Z)) (SMP0073372); De Novo Triacylglycerol Biosynthesis TG(14:1(9Z)/20:2(11Z,14Z)/20:2(11Z,14Z)) (SMP0073373); De Novo Triacylglycerol Biosynthesis TG(14:1(9Z)/20:2(11Z,14Z)/20:3(5Z,8Z,11Z)) (SMP0073374); De Novo Triacylglycerol Biosynthesis TG(14:1(9Z)/20:2(11Z,14Z)/20:3(8Z,11Z,14Z)) (SMP0073375); De Novo Triacylglycerol Biosynthesis TG(14:1(9Z)/20:2(11Z,14Z)/20:4(5Z,8Z,11Z,14Z)) (SMP0073376); De Novo Triacylglycerol Biosynthesis TG(14:1(9Z)/20:2(11Z,14Z)/20:4(8Z,11Z,14Z,17Z)) (SMP0073377); De Novo Triacylglycerol Biosynthesis TG(14:1(9Z)/20:2(11Z,14Z)/20:5(5Z,8Z,11Z,14Z,17Z)) (SMP0073378); De Novo Triacylglycerol Biosynthesis TG(14:1(9Z)/20:2(11Z,14Z)/22:0) (SMP0073379); De Novo Triacylglycerol Biosynthesis TG(14:1(9Z)/20:2(11Z,14Z)/22:1(13Z)) (SMP0073380); De Novo Triacylglycerol Biosynthesis TG(14:1(9Z)/20:2(11Z,14Z)/22:2(13Z,16Z)) (SMP0073381); De Novo Triacylglycerol Biosynthesis TG(14:1(9Z)/20:2(11Z,14Z)/22:4(7Z,10Z,13Z,16Z)) (SMP0073382); De Novo Triacylglycerol Biosynthesis TG(14:1(9Z)/20:2(11Z,14Z)/22:5(4Z,7Z,10Z,13Z,16Z)) (SMP0073383); De Novo Triacylglycerol Biosynthesis TG(14:1(9Z)/20:2(11Z,14Z)/22:5(7Z,10Z,13Z,16Z,19Z)) (SMP0073384); De Novo Triacylglycerol Biosynthesis TG(14:1(9Z)/20:2(11Z,14Z)/22:6(4Z,7Z,10Z,13Z,16Z,19Z)) (SMP0073385); De Novo Triacylglycerol Biosynthesis TG(14:1(9Z)/20:2(11Z,14Z)/24:0) (SMP0073386); De Novo Triacylglycerol Biosynthesis TG(14:1(9Z)/20:2(11Z,14Z)/24:1(15Z)) (SMP0073387); De Novo Triacylglycerol Biosynthesis TG(14:1(9Z)/20:3(5Z,8Z,11Z)/20:3(5Z,8Z,11Z)) (SMP0073388); De Novo Triacylglycerol Biosynthesis TG(14:1(9Z)/20:3(5Z,8Z,11Z)/20:3(8Z,11Z,14Z)) (SMP0073389); De Novo Triacylglycerol Biosynthesis TG(14:1(9Z)/20:3(5Z,8Z,11Z)/20:4(5Z,8Z,11Z,14Z)) (SMP0073390); De Novo Triacylglycerol Biosynthesis TG(14:1(9Z)/20:3(5Z,8Z,11Z)/20:4(8Z,11Z,14Z,17Z)) (SMP0073391); De Novo Triacylglycerol Biosynthesis TG(14:1(9Z)/20:3(5Z,8Z,11Z)/20:5(5Z,8Z,11Z,14Z,17Z)) (SMP0073392); De Novo Triacylglycerol Biosynthesis TG(14:1(9Z)/20:3(5Z,8Z,11Z)/22:0) (SMP0073393); De Novo Triacylglycerol Biosynthesis TG(14:1(9Z)/20:3(5Z,8Z,11Z)/22:1(13Z)) (SMP0073394); De Novo Triacylglycerol Biosynthesis TG(14:1(9Z)/20:3(5Z,8Z,11Z)/22:2(13Z,16Z)) (SMP0073395); De Novo Triacylglycerol Biosynthesis TG(14:1(9Z)/20:3(5Z,8Z,11Z)/22:4(7Z,10Z,13Z,16Z)) (SMP0073396); De Novo Triacylglycerol Biosynthesis TG(14:1(9Z)/20:3(5Z,8Z,11Z)/22:5(4Z,7Z,10Z,13Z,16Z)) (SMP0073397); De Novo Triacylglycerol Biosynthesis TG(14:1(9Z)/20:3(5Z,8Z,11Z)/22:5(7Z,10Z,13Z,16Z,19Z)) (SMP0073398); De Novo Triacylglycerol Biosynthesis TG(14:1(9Z)/20:3(5Z,8Z,11Z)/22:6(4Z,7Z,10Z,13Z,16Z,19Z)) (SMP0073399); De Novo Triacylglycerol Biosynthesis TG(14:1(9Z)/20:3(5Z,8Z,11Z)/24:0) (SMP0073400); De Novo Triacylglycerol Biosynthesis TG(14:1(9Z)/20:3(5Z,8Z,11Z)/24:1(15Z)) (SMP0073401); De Novo Triacylglycerol Biosynthesis TG(14:1(9Z)/20:3(8Z,11Z,14Z)/20:3(8Z,11Z,14Z)) (SMP0073402); De Novo Triacylglycerol Biosynthesis TG(14:1(9Z)/20:3(8Z,11Z,14Z)/20:4(5Z,8Z,11Z,14Z)) (SMP0073403); De Novo Triacylglycerol Biosynthesis TG(14:1(9Z)/20:3(8Z,11Z,14Z)/20:4(8Z,11Z,14Z,17Z)) (SMP0073404); De Novo Triacylglycerol Biosynthesis TG(14:1(9Z)/20:3(8Z,11Z,14Z)/20:5(5Z,8Z,11Z,14Z,17Z)) (SMP0073405); De Novo Triacylglycerol Biosynthesis TG(14:1(9Z)/20:3(8Z,11Z,14Z)/22:0) (SMP0073406); De Novo Triacylglycerol Biosynthesis TG(14:1(9Z)/20:3(8Z,11Z,14Z)/22:1(13Z)) (SMP0073407); De Novo Triacylglycerol Biosynthesis TG(14:1(9Z)/20:3(8Z,11Z,14Z)/22:2(13Z,16Z)) (SMP0073408); De Novo Triacylglycerol Biosynthesis TG(14:1(9Z)/20:3(8Z,11Z,14Z)/22:4(7Z,10Z,13Z,16Z)) (SMP0073409); De Novo Triacylglycerol Biosynthesis TG(14:1(9Z)/20:3(8Z,11Z,14Z)/22:5(4Z,7Z,10Z,13Z,16Z)) (SMP0073410); De Novo Triacylglycerol Biosynthesis TG(14:1(9Z)/20:3(8Z,11Z,14Z)/22:5(7Z,10Z,13Z,16Z,19Z)) (SMP0073411); De Novo Triacylglycerol Biosynthesis TG(14:1(9Z)/20:3(8Z,11Z,14Z)/22:6(4Z,7Z,10Z,13Z,16Z,19Z)) (SMP0073412); De Novo Triacylglycerol Biosynthesis TG(14:1(9Z)/20:3(8Z,11Z,14Z)/24:0) (SMP0073413); De Novo Triacylglycerol Biosynthesis TG(14:1(9Z)/20:3(8Z,11Z,14Z)/24:1(15Z)) (SMP0073414); De Novo Triacylglycerol Biosynthesis TG(14:1(9Z)/20:4(5Z,8Z,11Z,14Z)/20:4(5Z,8Z,11Z,14Z)) (SMP0073415); De Novo Triacylglycerol Biosynthesis TG(14:1(9Z)/20:4(5Z,8Z,11Z,14Z)/20:4(8Z,11Z,14Z,17Z)) (SMP0073416); De Novo Triacylglycerol Biosynthesis TG(14:1(9Z)/20:4(5Z,8Z,11Z,14Z)/20:5(5Z,8Z,11Z,14Z,17Z)) (SMP0073417); De Novo Triacylglycerol Biosynthesis TG(14:1(9Z)/20:4(5Z,8Z,11Z,14Z)/22:0) (SMP0073418); De Novo Triacylglycerol Biosynthesis TG(14:1(9Z)/20:4(5Z,8Z,11Z,14Z)/22:1(13Z)) (SMP0073419); De Novo Triacylglycerol Biosynthesis TG(14:1(9Z)/20:4(5Z,8Z,11Z,14Z)/22:2(13Z,16Z)) (SMP0073420); De Novo Triacylglycerol Biosynthesis TG(14:1(9Z)/20:4(5Z,8Z,11Z,14Z)/22:4(7Z,10Z,13Z,16Z)) (SMP0073421); De Novo Triacylglycerol Biosynthesis TG(14:1(9Z)/20:4(5Z,8Z,11Z,14Z)/22:5(4Z,7Z,10Z,13Z,16Z)) (SMP0073422); De Novo Triacylglycerol Biosynthesis TG(14:1(9Z)/20:4(5Z,8Z,11Z,14Z)/22:5(7Z,10Z,13Z,16Z,19Z)) (SMP0073423); De Novo Triacylglycerol Biosynthesis TG(14:1(9Z)/20:4(5Z,8Z,11Z,14Z)/22:6(4Z,7Z,10Z,13Z,16Z,19Z)) (SMP0073424); De Novo Triacylglycerol Biosynthesis TG(14:1(9Z)/20:4(5Z,8Z,11Z,14Z)/24:0) (SMP0073425); De Novo Triacylglycerol Biosynthesis TG(14:1(9Z)/20:4(5Z,8Z,11Z,14Z)/24:1(15Z)) (SMP0073426); De Novo Triacylglycerol Biosynthesis TG(14:1(9Z)/20:4(8Z,11Z,14Z,17Z)/20:4(8Z,11Z,14Z,17Z)) (SMP0073427); De Novo Triacylglycerol Biosynthesis TG(14:1(9Z)/20:4(8Z,11Z,14Z,17Z)/20:5(5Z,8Z,11Z,14Z,17Z)) (SMP0073428); De Novo Triacylglycerol Biosynthesis TG(14:1(9Z)/20:4(8Z,11Z,14Z,17Z)/22:0) (SMP0073429); De Novo Triacylglycerol Biosynthesis TG(14:1(9Z)/20:4(8Z,11Z,14Z,17Z)/22:1(13Z)) (SMP0073430); De Novo Triacylglycerol Biosynthesis TG(14:1(9Z)/20:4(8Z,11Z,14Z,17Z)/22:2(13Z,16Z)) (SMP0073431); De Novo Triacylglycerol Biosynthesis TG(14:1(9Z)/20:4(8Z,11Z,14Z,17Z)/22:4(7Z,10Z,13Z,16Z)) (SMP0073432); De Novo Triacylglycerol Biosynthesis TG(14:1(9Z)/20:4(8Z,11Z,14Z,17Z)/22:5(4Z,7Z,10Z,13Z,16Z)) (SMP0073433); De Novo Triacylglycerol Biosynthesis TG(14:1(9Z)/20:4(8Z,11Z,14Z,17Z)/22:5(7Z,10Z,13Z,16Z,19Z)) (SMP0073434); De Novo Triacylglycerol Biosynthesis TG(14:1(9Z)/20:4(8Z,11Z,14Z,17Z)/22:6(4Z,7Z,10Z,13Z,16Z,19Z)) (SMP0073435); De Novo Triacylglycerol Biosynthesis TG(14:1(9Z)/20:4(8Z,11Z,14Z,17Z)/24:0) (SMP0073436); De Novo Triacylglycerol Biosynthesis TG(14:1(9Z)/20:4(8Z,11Z,14Z,17Z)/24:1(15Z)) (SMP0073437); De Novo Triacylglycerol Biosynthesis TG(14:1(9Z)/20:5(5Z,8Z,11Z,14Z,17Z)/20:5(5Z,8Z,11Z,14Z,17Z)) (SMP0073438); De Novo Triacylglycerol Biosynthesis TG(14:1(9Z)/20:5(5Z,8Z,11Z,14Z,17Z)/22:0) (SMP0073439); De Novo Triacylglycerol Biosynthesis TG(14:1(9Z)/20:5(5Z,8Z,11Z,14Z,17Z)/22:1(13Z)) (SMP0073440); De Novo Triacylglycerol Biosynthesis TG(14:1(9Z)/20:5(5Z,8Z,11Z,14Z,17Z)/22:2(13Z,16Z)) (SMP0073441); De Novo Triacylglycerol Biosynthesis TG(14:1(9Z)/20:5(5Z,8Z,11Z,14Z,17Z)/22:4(7Z,10Z,13Z,16Z)) (SMP0073442); De Novo Triacylglycerol Biosynthesis TG(14:1(9Z)/20:5(5Z,8Z,11Z,14Z,17Z)/22:5(4Z,7Z,10Z,13Z,16Z)) (SMP0073443); De Novo Triacylglycerol Biosynthesis TG(14:1(9Z)/20:5(5Z,8Z,11Z,14Z,17Z)/22:5(7Z,10Z,13Z,16Z,19Z)) (SMP0073444); De Novo Triacylglycerol Biosynthesis TG(14:1(9Z)/20:5(5Z,8Z,11Z,14Z,17Z)/22:6(4Z,7Z,10Z,13Z,16Z,19Z)) (SMP0073445); De Novo Triacylglycerol Biosynthesis TG(14:1(9Z)/20:5(5Z,8Z,11Z,14Z,17Z)/24:0) (SMP0073446); De Novo Triacylglycerol Biosynthesis TG(14:1(9Z)/20:5(5Z,8Z,11Z,14Z,17Z)/24:1(15Z)) (SMP0073447); De Novo Triacylglycerol Biosynthesis TG(14:1(9Z)/22:0/22:0) (SMP0073448); De Novo Triacylglycerol Biosynthesis TG(14:1(9Z)/22:0/22:1(13Z)) (SMP0073449); De Novo Triacylglycerol Biosynthesis TG(14:1(9Z)/22:0/22:2(13Z,16Z)) (SMP0073450); De Novo Triacylglycerol Biosynthesis TG(14:1(9Z)/22:0/22:4(7Z,10Z,13Z,16Z)) (SMP0073451); De Novo Triacylglycerol Biosynthesis TG(14:1(9Z)/22:0/22:5(4Z,7Z,10Z,13Z,16Z)) (SMP0073452); De Novo Triacylglycerol Biosynthesis TG(14:1(9Z)/22:0/22:5(7Z,10Z,13Z,16Z,19Z)) (SMP0073453); De Novo Triacylglycerol Biosynthesis TG(14:1(9Z)/22:0/22:6(4Z,7Z,10Z,13Z,16Z,19Z)) (SMP0073454); De Novo Triacylglycerol Biosynthesis TG(14:1(9Z)/22:0/24:0) (SMP0073455); De Novo Triacylglycerol Biosynthesis TG(14:1(9Z)/22:0/24:1(15Z)) (SMP0073456); De Novo Triacylglycerol Biosynthesis TG(14:1(9Z)/22:1(13Z)/22:1(13Z)) (SMP0073457); De Novo Triacylglycerol Biosynthesis TG(14:1(9Z)/22:1(13Z)/22:2(13Z,16Z)) (SMP0073458); De Novo Triacylglycerol Biosynthesis TG(14:1(9Z)/22:1(13Z)/22:4(7Z,10Z,13Z,16Z)) (SMP0073459); De Novo Triacylglycerol Biosynthesis TG(14:1(9Z)/22:1(13Z)/22:5(4Z,7Z,10Z,13Z,16Z)) (SMP0073460); De Novo Triacylglycerol Biosynthesis TG(14:1(9Z)/22:1(13Z)/22:5(7Z,10Z,13Z,16Z,19Z)) (SMP0073461); De Novo Triacylglycerol Biosynthesis TG(14:1(9Z)/22:1(13Z)/22:6(4Z,7Z,10Z,13Z,16Z,19Z)) (SMP0073462); De Novo Triacylglycerol Biosynthesis TG(14:1(9Z)/22:1(13Z)/24:0) (SMP0073463); De Novo Triacylglycerol Biosynthesis TG(14:1(9Z)/22:1(13Z)/24:1(15Z)) (SMP0073464); De Novo Triacylglycerol Biosynthesis TG(14:1(9Z)/22:2(13Z,16Z)/22:2(13Z,16Z)) (SMP0073465); De Novo Triacylglycerol Biosynthesis TG(14:1(9Z)/22:2(13Z,16Z)/22:4(7Z,10Z,13Z,16Z)) (SMP0073466)